Fsip2 (MGI:MGI:2664111)
GO-CAM causal activity model. Organism: Mus musculus.

Annotated activities:
- Fsip2 has protein binding; input Akap4 [PMID 12606363]
Other statements:
- Fsip2 (located in mitochondrion) [PMID 18614015]
- Fsip2 (located in motile cilium) [PMID 12606363]